Biosynthesis of type II polyketide products

ModelSEED model template for archaea, version 6. Each reaction is followed by the functional roles that bring it into a model.

Tetrangomycin <=> H2O + Tetrangulol (rxn04485; gapfilling)
Urdamycinone B + dTDP-beta-L-rhodinose <=> dTDP + 100-1 (rxn04494; gapfilling)
dTDP-D-olivose + 100-1 <=> dTDP + Urdamycin B (rxn14030; conditional)
epsilon-Rhodomycinone + dTDP-beta-L-daunosamine <=> dTDP + Rhodomycin D (rxn04516; conditional)
100-2 + dTDP-beta-L-rhodinose <=> dTDP + Urdamycin G (rxn04502; gapfilling)
dTDP-D-olivose + Urdamycin G <=> dTDP + Urdamycin A (rxn14253; conditional)
Premithramycin A1 + dTDP-beta-D-oliose <=> dTDP + Premithramycin A2' (rxn04549; conditional)
Premithramycin A2' + dTDP-beta-D-mycarose <=> dTDP + Premithramycin A3 (rxn04550; gapfilling)
Urdamycinone F <=> H2O + Aquayamycin (rxn04500; gapfilling)
Aquayamycin + dTDP-beta-L-rhodinose <=> dTDP + 100-2 (rxn04501; gapfilling)
S-Adenosyl-L-methionine + Aklanonic acid <=> S-Adenosyl-homocysteine + Aklanonic acid methyl ester (rxn04512; conditional)
H+ + Aklanonic acid methyl ester <=> Aklaviketone (rxn04513; conditional)
H+ + D 788-1 => CO2 + 13-Deoxycarminomycin (rxn04518; gapfilling)
Tetracenomycin F2 <=> H2O + Tetracenomycin F1 (rxn04531; gapfilling)
S-Adenosyl-L-methionine + 4-Demethylpremithramycinone <=> S-Adenosyl-homocysteine + H+ + Premithramycinone (rxn04547; conditional)
dTDP-D-olivose + Premithramycinone <=> dTDP + Premithramycin A1 (rxn13989; conditional)
S-Adenosyl-L-methionine + Nogalonic acid <=> S-Adenosyl-homocysteine + NAME (rxn07140; conditional)
NAME <=> Auraviketone (rxn07141; conditional)